Relations of Homo sapiens KRTAP4-8 in Comparative Toxicogenomics Database, through Pathway Commons

KRTAP4-8 is affected by Polystyrenes [PMID 25102311]; Resveratrol [PMID 23557933]; aflatoxin B1 [PMID 27153756]; benzo[a]pyrene [PMID 27901495]; diallyl trisulfide [PMID 34995734]; methylisothiazolinone [PMID 31629900].